Organism: Acidobacterium capsulatum (strain ATCC 51196 / DSM 11244 / BCRC 80197 / JCM 7670 / NBRC 15755 / NCIMB 13165 / 161)

Sub-pathway: L-seryl-tRNA(Sec) from L-serine and tRNA(Sec)
Step 1 of 1: Serine--tRNA ligase, gene serS (ACP_3008), UniProt C1F4G5, EC 6.1.1.11
  tRNA(Ser) + L-serine + ATP = L-seryl-tRNA(Ser) + AMP + diphosphate + H(+) [RHEA:12292]
  tRNA(Sec) + L-serine + ATP = L-seryl-tRNA(Sec) + AMP + diphosphate + H(+) [RHEA:42580]
  Location: Cytoplasm
  Function: Catalyzes the attachment of serine to tRNA(Ser). Is also able to aminoacylate tRNA(Sec) with serine, to form the misacylated tRNA L-seryl-tRNA(Sec), which will be further converted into selenocysteinyl-tRNA(Sec).
  Evidence for the pathway: by sequence model

Pathway: selenocysteinyl-tRNA(Sec) biosynthesis (aminoacyl-trna biosynthesis) in Acidobacterium capsulatum (strain ATCC 51196 / DSM 11244 / BCRC 80197 / JCM 7670 / NBRC 15755 / NCIMB 13165 / 161).
